Muscle-type nicotinic acetylcholine receptor complex, alpha1-beta1-delta-gamma
Organism: Gallus gallus
Complex Portal accession: CPX-254
Also called: muscle-type nicotinic acetylcholine receptor; alpha1-beta1-delta-gamma; muscle-type nicotinic cholinergic receptor complex (foetal extrajunctional); muscle-type nicotinic acetylcholine-gated receptor complex (foetal extrajunctional); muscle-type nicotinic acetylcholine-gated receptor-channel complex (foetal extrajunctional); muscle-type nicotinic acetylcholine-gated cation channel complex (foetal extrajunctional); ionotropic acetylcholine receptor complex (foetal extrajunctional); muscle-type nicotinic cholinergic receptor complex, alpha1-beta1-delta-gamma; muscle-type nicotinic acetylcholine-gated ion channel complex (foetal extrajunctional); muscle-type nicotinic acetylcholine receptor complex (foetal extrajunctional)
Assembly: Heteropentamer

A ligand-gated ion channel receptor complex that is sensitive to endogenous achetylcholine and exogenous nicotinic agents. Ligand binding causes a conformational change of the receptor resulting in the formation of a pore that is permeable to Na+ and/or Ca2+ (inward) and K+ (outward) thereby depolarising the neuron and ultimately producing muscle contractions. Mediates fast, short-lived synaptic transmission of neurotransmitters at the foetal extra-junctional, non-innervated muscle but acts slower than the adult receptor.

Properties: Consists of 5 subunits, 2x(alpha1), beta1, gamma and delta subunits. alpha-gamma and alpha-delta subunit interfaces form the ligand binding sites. The alpha subunit always supplies the ‘plus’-side of the ligand binding interface and determines ligand affinity whilst the other subunits supply the ‘minus’-binding side and determine ligand selectivity. The beta1 subunit can only occupy the 5th position and does not contribute to the ligand binding interfaces. Each subunit has four transmembrane domains and the transmembrane domains 2 line the channel influencing channel conductance and ion selectivity. Signal sequences guide cotranslational assembly in the ER membrane. Palmitoylation of cysteine residues during assembly influence cell-specific expression on the plasma membrane. N-linked, NH2-terminal glycosylation is required for insertion into the plasma membrane. Phosphorylation of the cytoplasmic loop regulates assembly, expression and function. The subunits for theses receptors are highy conserved from rays to human but experimental evidence only exists from two ray species (CPX-2187 & CPX-2635). MW ~290 kD for pentamer.

Gene Ontology: acetylcholine-gated cation channel activity (GO:0022848); nicotinic acetylcholine-gated receptor-channel complex (GO:0005892); acetylcholine binding (GO:0042166); acetylcholine receptor signaling pathway (GO:0095500)

Components:
CHRNG processed chain (Acetylcholine receptor subunit gamma, UniProt P02713-PRO_0000000337), 1 copy
CHRND processed chain (Acetylcholine receptor subunit delta, UniProt P02717-PRO_0000000325), 1 copy
CHRNA1 processed chain (Acetylcholine receptor subunit alpha, UniProt P09479-PRO_0000000308), 2 copies
CHRNB1 processed chain (Acetylcholine receptor subunit beta (Fragment), UniProt P16005-PRO_0000000318), 1 copy

Ligands: acetylcholine (CHEBI:15355); nicotine (CHEBI:18723)
Evidence: biological system reconstruction evidence based on inference from background scientific knowledge used in manual assertion (ECO:0005547)
References: PMID 15701510